Target: DMKN
Organism: Homo sapiens
Identifier: Q6E0U4
Protein name: Dermokine

Regulation collected from pathway and interaction resources:
- CTCF (Transcriptional repressor CTCF) induces transcription of DMKN [DoRothEA-A, ENCODE-distal, ENCODE-proximal, HOCOMOCO, JASPAR, ORegAnno, PAZAR, DoRothEA confidence A; PMID 22951020]
- Binding partners, no direction known: HSPA5 [IntAct, Lit-BM-17; PMID 22735594]

Intercellular roles and location: ecm, extracellular, intracellular, secreted